# FK506-binding protein 7
KEGG ortholog K09573
Symbol: FKBP7
EC: 5.2.1.8

Functional classification
KEGG Orthology (KO) > Brite Hierarchies > Protein families: genetic information processing > Chaperones and folding catalysts
Enzymes > 5. Isomerases > 5.2  cis-trans-Isomerases > 5.2.1  cis-trans Isomerases (only sub-subclass identified to date) > 5.2.1.8  peptidylprolyl isomerase
Chaperones and folding catalysts > Protein folding catalysts > Peptidyl prolyl isomerase > FKBP

Genes in model organisms
Homo sapiens (human): FKBP7
Mus musculus (house mouse): Fkbp7
Rattus norvegicus (rat): Fkbp7
Danio rerio (zebrafish): fkbp7

Cross-references
GO: 0005528

References
Zhang X et al. The mouse FKBP23 binds to BiP in ER and the binding of C-terminal domain is interrelated with Ca2+ concentration. FEBS Lett 559:57-60 (2004) doi:10.1016/S0014-5793(04)00024-9
Nakamura T et al. Molecular cloning, characterization, and chromosomal localization of FKBP23, a novel FK506-binding protein with Ca2+-binding ability. Genomics 54:89-98 (1998) PMID:9806833
